Ligand: SNS-314
Type: synthetic organic

Targets:
- aurora kinase A [AURKA] (inhibitor, inhibition, selective; pIC50 8.1; human; PMID 18678489)
- aurora kinase B [AURKB] (inhibitor, inhibition, selective; pIC50 7.5; human; PMID 18678489)